Organism: Granulibacter bethesdensis (strain ATCC BAA-1260 / CGDNIH1)

Sub-pathway: D-glyceraldehyde 3-phosphate from glycerone phosphate
Step 1 of 1: Triosephosphate isomerase, gene tpiA (GbCGDNIH1_0826), UniProt Q0BTX8, EC 5.3.1.1
  D-glyceraldehyde 3-phosphate = dihydroxyacetone phosphate [RHEA:18585]
  Location: Cytoplasm
  Function: Involved in the gluconeogenesis. Catalyzes stereospecifically the conversion of dihydroxyacetone phosphate (DHAP) to D-glyceraldehyde-3-phosphate (G3P).
  Evidence for the pathway: by sequence model

Sub-pathway: pyruvate from D-glyceraldehyde 3-phosphate
Step 2 of 5: Phosphoglycerate kinase, gene pgk (GbCGDNIH1_0312), UniProt Q0BVE2, EC 2.7.2.3
  (2R)-3-phosphoglycerate + ATP = (2R)-3-phospho-glyceroyl phosphate + ADP [RHEA:14801]
  Location: Cytoplasm
  Evidence for the pathway: by sequence model
Step 4 of 5: Enolase, gene eno (GbCGDNIH1_1181), UniProt Q0BSX3, EC 4.2.1.11
  (2R)-2-phosphoglycerate = phosphoenolpyruvate + H2O [RHEA:10164]
  Cofactors: Mg(2+)
  Location: Cytoplasm. Secreted. Cell surface
  Evidence for the pathway: by sequence model

Pathway: glycolysis (carbohydrate degradation) in Granulibacter bethesdensis (strain ATCC BAA-1260 / CGDNIH1).
